Organism: Sus scrofa (Pig)

Sub-pathway: acetoacetyl-CoA from succinyl-CoA
Step 1 of 1: Succinyl-CoA:3-ketoacid coenzyme A transferase 1, mitochondrial, gene OXCT1, UniProt Q29551, EC 2.8.3.5
  a 3-oxo acid + succinyl-CoA => a 3-oxoacyl-CoA + succinate [RHEA:24564] PMID:11327867, PMID:17718512
  acetoacetate + succinyl-CoA => acetoacetyl-CoA + succinate [RHEA:25480] PMID:11327867, PMID:17718512
  Location: Mitochondrion
  Evidence for the pathway: curator inference (PMID:11327867, PMID:17718512)

Pathway: succinyl-CoA degradation (ketone metabolism) in Sus scrofa (Pig).
